Solanine
KEGG compound C10820
Also called: alpha-Solanin

[Properties]
Formula: C45H73NO15
Exact mass: 867.4980
Mol weight: 868.06

[Reactions]
Solanidine <=> Solanine (R12849)

[Pathways]
Biosynthesis of various alkaloids (map00996)
Biosynthesis of alkaloids derived from terpenoid and polyketide (map01066)

[Classification]
Lipids > ST  Sterol lipids > ST01 Sterols > ST0115 Solanidines and alkaloid derivatives
Phytochemical compounds > Alkaloids > Alkaloids derived by amination reactions > Steroid alkaloids
Natural toxins > Phytotoxins > Alkaloids > Steroid alkaloids
Glycosides > O-glycosides > Glycoalkaloid
Secondary metabolites in pathway maps [br08011.html] > Biosynthetic pathways and modules of secondary metabolites

[Cross-references]
CAS: 20562-02-1
PubChem: 13003
ChEBI: 9188
KNApSAcK: C00002262
J-GLOBAL: J16.241H
